A compound

Properties:
* Formula: C20H34O4
* Exact mass: 338.2457
* Mol weight: 338.48

Reactions:
* 11,12-EET + H2O <=> this compound (R07109, EC 3.3.2.10)

Pathways:
* Arachidonic acid metabolism (map00590)
* Metabolic pathways (map01100)
* Serotonergic synapse (map04726)

Classification:
* Lipids > FA  Fatty acyls > FA03 Eicosanoids > FA0305 Hydroxy/hydroperoxyeicosatrienoic acids

This compound is 11,12-DHET.
KEGG compound C14774
Also called: (5Z,8Z,14Z)-11,12-Dihydroxyeicosa-5,8,14-trienoic acid; (5Z,8Z,14Z)-11,12-Dihydroxyicosa-5,8,14-trienoic acid

Cross-references:
* PubChem: 17395772
* LIPIDMAPS: LMFA03050008
* NIKKAJI: J1.455.638I
